MAP3K12
Organism: Homo sapiens
Identifier: Q12852
Protein name: Mitogen-activated protein kinase kinase kinase 12

Regulation collected from pathway and interaction resources:
1. MAPK8IP1 (C-Jun-amino-terminal kinase-interacting protein 1) activates (majority of sources) or inhibits MAP3K12 [HPRD, SIGNOR, SignaLink3; PMID 10490659, 11432832, 23331499, 9868371]
2. SH3RF1 (E3 ubiquitin-protein ligase SH3RF1) activates MAP3K12 [HPRD, SIGNOR, SignaLink3; PMID 14504284, 11416147, 12514131, 23331499]
3. MBIP (MAP3K12-binding inhibitory protein 1) activates MAP3K12 [HPRD, Lit-BM-17, SignaLink3; PMID 10801814, 23331499]
4. MAP2K4 (Dual specificity mitogen-activated protein kinase kinase 4) acts on MAP3K12 [HPRD, PhosphoPoint; PMID 10187804]
5. MAP2K7 (Dual specificity mitogen-activated protein kinase kinase 7) acts on MAP3K12 [HPRD, KEGG, PhosphoPoint; PMID 10187804]
6. MIR17HG (Putative microRNA 17 host gene protein) inhibits MAP3K12 [SPIKE; PMID 19666108]
7. Signalling regulators without a cited paper, each activates MAP3K12: PAK1, PAK2 [Wang]
8. FOXP3 (Forkhead box protein P3) regulates transcription of MAP3K12 [HTRIdb; PMID 20554955]
9. GLI1 (Transcription activator GLI1) induces transcription of MAP3K12 [TFactS; PMID 19095649]
10. hsa-miR-17-5p targets the mRNA of MAP3K12 [miRTarBase; PMID 19666108]
11. hsa-miR-20;hsa-miR-20a targets the mRNA of MAP3K12 [miRTarBase; PMID 19666108]
12. Binding partners, no direction known: EGFR [IntAct, Lit-BM-17; PMID 20029029, 31980649]

Intercellular roles and location: intracellular, plasma membrane, receptor
SignaLink pathways: Receptor tyrosine kinase